Organisms with evidence: Escherichia coli str. K-12 substr. MG1655, Homo sapiens, Saccharomyces cerevisiae, Arabidopsis thaliana, Bacillus subtilis subsp. subtilis str. 168
Source: MetaCyc

Steps:
1. ATP + UMP => ADP + UDP (EC 2.7.4.22, 2.7.4.14)
   enzyme: UMP kinase [Escherichia coli], encoded by pyrH (b0171); activated by GTP (allosteric); inhibited by UTP (competitive); located in cytosol
   enzyme: UMP kinase [Homo sapiens], encoded by CMPK1 (P30085)
   enzyme: UMP kinase [Saccharomyces cerevisiae], encoded by URA6 (YKL024C); located in cytosol, nuclear lumen
   enzyme: UMP kinase [Arabidopsis thaliana], encoded by PYR6 (At5g26667); inhibited by P1,P5-bis(5'-adenosyl) pentaphosphate (competitive)
2. ATP + UDP => ADP + UTP (EC 2.7.4.6)
   enzyme: UDP kinase [Saccharomyces cerevisiae], encoded by YNK1 (YKL067W)
   enzyme: UDP kinase [Homo sapiens], encoded by NME1 (P15531) + NME2 (P22392)
   enzyme: UDP kinase [Escherichia coli], encoded by ndk (b2518); located in cytosol
   enzyme: UDP kinase [Escherichia coli], encoded by adk (b0474); inhibited by AMP; located in cytosol
   enzyme: UDP kinase [Arabidopsis thaliana], encoded by NDPK1 (At4g09320)
3. ATP + UTP + L-glutamine + H2O => 2 H+ + ADP + phosphate + CTP + L-glutamate (EC 6.3.4.2)
   enzyme: CTP synthetase [Bacillus subtilis], encoded by pyrG (BSU37150)
   enzyme: CTP synthase [Homo sapiens], encoded by CTPS2 (Q9NRF8), CTPS1 (P17812)
   enzyme: CTP synthetase [Escherichia coli], encoded by pyrG (b2780); cofactors: Mg2+; activated by GTP (allosteric); inhibited by thiourea dioxide (irreversible), NADH, CTP (competitive), 2-thiouridine 5'-triphosphate (competitive), NADPH, gemcitabine 5'-triphosphate (competitive), GTP (allosteric), L-glutamate-5-semialdehyde (mixed); located in cytosol

Genes (13): pyrH, CMPK1, URA6, PYR6, YNK1, NME1, NME2, ndk, adk, NDPK1, pyrG, CTPS2, CTPS1

The pathway described above is: UTP and CTP de novo biosynthesis

Identifier: PWY-7176
Pathway class: Pyrimidine Ribonucleotide De Novo Biosynthesis
Part of: superpathway of pyrimidine ribonucleotides de novo biosynthesis; superpathway of pyrimidine ribonucleosides salvage; superpathway of pyrimidine nucleobases salvage; superpathway of pyrimidine deoxyribonucleotides de novo biosynthesis
Linked pathways: UMP -> pyrimidine nucleobases salvage I -> UMP biosynthesis I; CTP -> pyrimidine deoxyribonucleotides de novo biosynthesis I
Expected taxonomic range: Archaea; Eukaryota; Bacteria
